Purine metabolism

Organism: Plasmodium falciparum 3D7
Source: Malaria Parasite Metabolic Pathways (MPMP)

Category: Biochemistry > Nucleotide metabolism

Proteins in the map:
- 3',5'-cyclic-GMP phosphodiesterase: PF3D7_1209500 (cGMP-specific 3',5'-cyclic phosphodiesterase alpha)
- 3',5'-cyclic-GMP phosphodiesterase: PF3D7_1321600 (cGMP-specific 3',5'-cyclic phosphodiesterase gamma, putative)
- 3',5'-cyclic-GMP phosphodiesterase: PF3D7_1470500 (cgmp-specific 3',5'-cyclic phosphodiesterase delta, putative)
- 3',5'-cyclic-nucleotide phosphodiesterase: PF3D7_1239000 (HD superfamily phosphohydrolase protein)
- 3',5'-cyclic-nucleotide phosphodiesterase: PF3D7_1321500 (3',5'-cyclic nucleotide phosphodiesterase beta)
- Adenosine deaminase: PF3D7_1029600 (adenosine deaminase)
- Adenylate cyclase: PF3D7_0802600 (Adenylyl cyclase, Acb)
- Adenylate cyclase: PF3D7_1404600 (Adenylyl cyclase Aca)
- Adenylate kinase: PF3D7_0110900 (adenylate kinase-like protein 1)
- Adenylate kinase: PF3D7_0816900 (adenylate kinase 2)
- Adenylate kinase: PF3D7_0931900 (adenylate kinase-like protein 2)
- Adenylate kinase: PF3D7_1008900 (adenylate kinase)
- Adenylosuccinate lyase: PF3D7_0206700 (adenylosuccinate lyase)
- Adenylosuccinate synthase: PF3D7_1354500 (adenylosuccinate synthetase)
- AMP deaminase: PF3D7_1329400
- apyrase: PF3D7_1431800
- cGMP-specific 3',5'-cyclic phosphodiesterase: PF3D7_1470500 (cgmp-specific 3',5'-cyclic phosphodiesterase delta, putative)
- GMP synthase: PF3D7_1012600 (GMP synthase [glutamine-hydrolyzing])
- GTP:AMP phosphotransferase: PF3D7_0415600
- Guanylate cyclase: PF3D7_1138400 (guanylyl cyclase alfa Gca)
- Guanylate cyclase: PF3D7_1360500 (guanylyl cyclase beta)
- guanylate cyclase organizer ugo, putative: PF3D7_1003000
- Guanylate kinase: PF3D7_0928900 (guanylate kinase)
- HGXPRTase: PF3D7_1012400 (hypoxanthine-guanine phosphoribosyltransferase)
- IMP dehydrogenase: PF3D7_0920800 (inosine-5'-monophosphate dehydrogenase)
- IMP-specific 5'-nucleotidase: PF3D7_1206100 (imp-specific 5'-nucleotidase 1)
- inorganic pyrophosphatase: PF3D7_0316300
- Nt1: PF3D7_1347200 (nucleoside transporter 1, NT1)
- Nucleoside triphosphate diphosphohydrolase: PF3D7_1140300 (P-loop containing nucleoside triphosphate hydrolase, putative)
- Nucleoside-diphosphatase: PF3D7_1349100 (nucleoside diphosphate hydrolase, putative)
- nucleoside-diphosphatase, putative: PF3D7_1322000
- Nucleoside-diphosphate kinase: PF3D7_0605600 (nucleoside diphosphate kinase, putative)
- p-loop containing nucleoside triphosphate hydrolase, putative: PF3D7_0111300
- Purine nucleoside phosphorylase: PF3D7_0513300 (purine nucleoside phosphorylase)
- ribonucleoside-diphosphate reductase small chain, putative: PF3D7_1015800
- TRX reductase: PF3D7_0923800 (thioredoxin reductase)
